Relations of Homo sapiens MOCS2-DT in Comparative Toxicogenomics Database, through Pathway Commons

MOCS2-DT is affected by titanium dioxide [PMID 34973136].